2-chloro-5-nitrobenzanilide
Danio rerio, Comparative Toxicogenomics Database, MeSH C457499

2-chloro-5-nitrobenzanilide results in increased expression of mRNA:
- pparaa, pparg (PMID 33892503)

Interactions in context:
- 2-chloro-5-nitrobenzanilide inhibits the reaction [difenoconazole results in increased phosphorylation of CTNNB1 protein] (PMID 36403845)

Effects on cell and tissue processes:
- [2-chloro-5-nitrobenzanilide co-treated with Cannabidiol] results in decreased multicellular organism growth, in Embryo, Nonmammalian (PMID 33892503)
